Drug: Acetohydroxamic acid (USP/INN)
KEGG drug D00220
Also called: Lithostat (TN)

Properties:
- Formula: C2H5NO2
- Exact mass: 75.0320
- Mol weight: 75.07

Efficacy:
- Antibacterial (adjunct), Urease inhibitor

Diseases:
- Chronic urea-splitting urinary infection

Targets:
- urease

Products:
- LITHOSTAT (Mission Pharmacal Company)

Classification:
- Anatomical Therapeutic Chemical (ATC) classification > G GENITO URINARY SYSTEM AND SEX HORMONES > G04 UROLOGICALS > G04B UROLOGICALS > G04BX Other urologicals > G04BX03 Acetohydroxamic acid

Comment:
- Same as: C06808
- ATC code: G04BX03
- Product: D00220<US>

Cross-references:
- CAS: 546-88-3
- PubChem: 7847287
- PDB-CCD: HAE[PDBj]
- LigandBox: D00220
- NIKKAJI: J23.285H
